Relations of Homo sapiens SET in PhosphoSitePlus, through Pathway Commons

SET has its phosphorylation controlled by CDK1 [PMID 17081983, 17924679, 18187866, 18669648, 19367720, 19651622 and 30 more]; CSNK2A1 [PMID 8131851, 21419339, 23374587, 23749302, 23926298, 27251275 and 1 more]; PIK3CG [PMID 8131851, 21419339, 23374587, 23749302, 23926298, 27251275 and 1 more]; PRKD2 [PMID 23251465, 30917007].